Nuclear mitotic cohesin complex, STAG1 variant
Organism: Homo sapiens
Complex Portal accession: CPX-5989
Also called: Cohesin complex

Required for sister chromatid cohesion during mitotic cell division, which enables cells to attach sister kinetochores to microtubules with opposing polarity (bi-orientation) and subsequently resists the tendency of these microtubules to pull chromatids toward opposite spindle poles.

Properties: Before the commencement of replication, the cohesin complex is loaded onto DNA. The arms of the SMC1/3 molecules embrace the DNA, thereby forming a ring of approx. 40 nm diameter. The homologous ATPases SMC1 and SMC3 heterodimerize through their hinge domains with their head domains locked together by RAD21. Cohesion might be generated as the replication fork passes through the ring, entrapping both sister chromatids inside. At the metaphase to anaphase transition, RAD21 is cleaved by separase, thereby opening the lock of the SMC1/3 head domains. The ring opens and sister chromatids can be pulled to opposite spindle poles. RAD21 is required to efficiently recruit meiotic axis proteins and evenly distribute these along the meiotic chromosomes. The kleisin subunit RAD21 links their ATPase head domains (HDs) to form a ring. STAGs bind RAD21 and provide docking sites for other regulators.

Gene Ontology: establishment of mitotic sister chromatid cohesion (GO:0034087); mitotic cohesin complex (GO:0030892); chromatin binding (GO:0003682); nucleus (GO:0005634)

Components:
- RAD21 (Double-strand-break repair protein rad21 homolog, UniProt O60216)
- SMC1A (Structural maintenance of chromosomes protein 1A, UniProt Q14683)
- STAG1 (Cohesin subunit SA-1, UniProt Q8WVM7)
- SMC3 (Structural maintenance of chromosomes protein 3, UniProt Q9UQE7)

Reactome: R-HSA-1641505, R-HSA-2545214
PDB structures: 6WG4, 6WG6
Evidence: biological system reconstruction evidence based on paralogy evidence used in manual assertion (ECO:0005546)
References: PMID 32409525